Mrpl22 (MGI:MGI:1333794)
GO-CAM causal activity model. Organism: Mus musculus.

Other statements:
- Mrpl22 (located in mitochondrion) [PMID 18614015]